Reaction: 2-hydroxy-3-(2-methylidenecyclopropyl)butanedioic acid = 2-oxo-3-carboxy-4,5-cyclopropylhex-5-enoate
Not balanced or not checked.
Compounds:
- 2-hydroxy-3-(2-methylidenecyclopropyl)butanedioic acid (MNXM9830; chebi:133310), C8H10O5, charge 0, SMILES C=C1CC1C(C(=O)O)C(O)C(=O)O
- 2-oxo-3-carboxy-4,5-cyclopropylhex-5-enoate (MNXM9877; metacycM:CPD-9738), C8H6O5, charge -2, SMILES C=C1CC1C(C(=O)[O-])C(=O)C(=O)[O-]

The same reaction in each source database:
- ModelSEED: 2-hydroxy-3-(2-methylidenecyclopropyl)butanedioic acid = 2 H+ + 2-(2-methylidenecyclopropyl)-3-oxobutanedioic acid

Names: RXN-9173.c

Source identifiers: ModelSEED rxn25417
MetaNetX MNXR177434
